Glycolysis in Pseudomonas putida
Subsystem of Taffi2014 - Extension of metabolic reconstruction of Pseudomonas putida KT2440 with aerobic pathway of PCBs degradation (BioModels MODEL1407250000), a genome-scale metabolic model of Pseudomonas putida. It holds 22 reactions and 26 genes.

reaction | equation | compartment | EC | gene rule | PMID
2DHGLCK: dehydrogluconokinase | 2-Dehydro-D-gluconate + ATP + 2 H+ → 6-Phospho-2-dehydro-D-gluconate + ADP | cytoplasm | 2.7.1.13 | PP_3378 | 16385135, 17483213
PGLCNDH: phosphogluconate 2-dehydrogenase | 6-Phospho-2-dehydro-D-gluconate + NADPH ⇌ 6-Phospho-D-gluconate + 2 H+ + NADP+ | cytoplasm | 1.1.1.43 | PP_3376 | 16385135, 17483213
EDD: 6-phosphogluconate dehydratase | 6-Phospho-D-gluconate → 2-Dehydro-3-deoxy-D-gluconate 6-phosphate + H2O | cytoplasm | 4.2.1.12 | PP_1010 | 17483213, 4745434
EDA: 2-dehydro-3-deoxy-phosphogluconate aldolase | 2-Dehydro-3-deoxy-D-gluconate 6-phosphate → Glyceraldehyde 3-phosphate + Pyruvate | cytoplasm | 4.1.2.14 | PP_1024 | 17483213, 4745434, 12393206
FBA: fructose-bisphosphate aldolase | D-Fructose 1,6-bisphosphate ⇌ Dihydroxyacetone phosphate + Glyceraldehyde 3-phosphate | cytoplasm | 4.1.2.13 | PP_4960 | 12534463
PDH: pyruvate dehydrogenase | CoA + NAD+ + Pyruvate → Acetyl-CoA + CO2 + NADH | cytoplasm | 1.2.1, 1.2.1.51, 1.2.4.1 | (PP_0339) and (PP_0338) and (PP_4187) or (PP_0339) and (PP_0338) and (PP_5366) | 1902462, 12534463
PPS: phosphoenolpyruvate synthase | ATP + H2O + Pyruvate → AMP + 2 H+ + Phosphoenolpyruvate + Phosphate | cytoplasm | 2.7.9.2 | PP_2082 | 12534463
PPC: phosphoenolpyruvate carboxylase | CO2 + H2O + Phosphoenolpyruvate → H+ + Oxaloacetate + Phosphate | cytoplasm | 4.1.1.31 | PP_1505 | 12534463
OAADC: oxaloacetate decarboxylase | H+ + Oxaloacetate → CO2 + Pyruvate | cytoplasm | 4.1.1.3 | PP_5346 | 12534463
FBP: fructose-bisphosphatase | D-Fructose 1,6-bisphosphate + H2O → D-Fructose 6-phosphate + Phosphate | cytoplasm | 3.1.3.11 | PP_5040 | 16385135, 17483213
PGI: glucose-6-phosphate isomerase | D-Glucose 6-phosphate ⇌ D-Fructose 6-phosphate | cytoplasm | 5.3.1.9 | PP_1808 | 17483213
G6PBDH: beta-D-Glucose-6-phosphate:NADP+ 1-oxoreductase | beta-D-glucose 6-phosphate + NADP+ → 6-phospho-D-glucono-1,5-lactone + H+ + NADPH | cytoplasm | 1.1.1.49 | PP_1022 | 12393206
PGL: 6-phosphogluconolactonase | 6-phospho-D-glucono-1,5-lactone + H2O → 6-Phospho-D-gluconate + H+ | cytoplasm | 3.1.1.31 | PP_1023 | 12393206
GALU: UTP-glucose-1-phosphate uridylyltransferase | D-Glucose 1-phosphate + H+ + UTP ⇌ Diphosphate + UDPglucose | cytoplasm | 2.7.7.9 | PP_3821 | 12534463
GLCtex: glucose transport via diffusion (extracellular to periplasm) | D-Glucose [extracellular] ⇌ D-Glucose [periplasm] | several | - | (PP_1019) or (PP_1445) | 7768797, 8125108, 17483213
GLCDpp: Glucose dehydrogenase (ubiquinone-8 as acceptor) (periplasm) | D-Glucose [periplasm] + H2O [periplasm] + Ubiquinone-8 [cytoplasm] → D-Gluconate [periplasm] + H+ [periplasm] + Ubiquinol-8 [cytoplasm] | several | - | PP_1444 | 17483213
GADktpp: gluconate 2-dehydrogenase (periplasm) | FAD [cytoplasm] + D-Gluconate [periplasm] ⇌ 2-Dehydro-D-gluconate [periplasm] + FADH2 [cytoplasm] | several | 1.1.99.3 | PP_3383 and PP_3382 | 16385135, 17483213
GNK: gluconokinase | ATP + D-Gluconate → 6-Phospho-D-gluconate + ADP + H+ | cytoplasm | 2.7.1.12 | PP_3416 | 17483213
HEX1: hexokinase (D-glucose:ATP) | ATP + D-Glucose → ADP + D-Glucose 6-phosphate + H+ | cytoplasm | 2.7.1.1 | PP_1011 | 17483213
G6PDH2: glucose 6-phosphate dehydrogenase | D-Glucose 6-phosphate + NADP+ → 6-phospho-D-glucono-1,5-lactone + H+ + NADPH | cytoplasm | 1.1.1.49 | PP_1022 | 12393206
PGMT: phosphoglucomutase | D-Glucose 1-phosphate ⇌ D-Glucose 6-phosphate | cytoplasm | 5.4.2.2 | PP_1777 | 12534463
ME1: malic enzyme (NAD) | L-Malate + NAD+ → CO2 + NADH + Pyruvate | cytoplasm | 1.1.1.38 | PP_5085 | 12534463

Genes: PP_3378, PP_1024, PP_1010, PP_4960, PP_5040, PP_1022, PP_3383, PP_3382, PP_3821, PP_1444, PP_1019, PP_1445, PP_3416, PP_1011, PP_5085, PP_5346, PP_0339, PP_0338, PP_4187, PP_5366, PP_1808, PP_1023, PP_3376, PP_1777, PP_1505, PP_2082